Data on one enzyme class from the literature (BRENDA) (part 2 of 2)
Reaction: endohydrolysis of (2->8)-alpha-sialosyl linkages in oligo- or poly(sialic) acids
Substrates and products in Enterobacteria phage K1A: poly(sialic) acid + H2O -> ? [Jakobsson 2007]
Variants in Enterobacteria phage K1A: D489N (back-mutations, partial reduction of enzymic activity. Single amino acid substitution do not inactivate the catalytic activity totally) [Jakobsson 2007]; H332N/N489D (complete inactivation) [Jakobsson 2007]; H417Y/N489D (complete inactivation) [Jakobsson 2007]; N-terminal deletion mutants are catalytically active, whereas all C-terminally truncated mutants are inactive [Jakobsson 2007]; R614G (displays full endosialidase activity) [Jakobsson 2007]; Y417H (back-mutations, partial reduction of enzymic activity. Single amino acid substitution do not inactivate the catalytic activity totally) [Jakobsson 2007]
Subunits in Enterobacteria phage K1A: monomer [Jakobsson 2007]
Molecular weight in Enterobacteria phage K1A: 76000 Da [Jakobsson 2007]; 89000 Da (sequence analysis) [Jakobsson 2007]
Cloning in Enterobacteria phage K1A: mutant proteins harbouring single amino acid substitutions expressed as GFP-fusion proteins [Jakobsson 2007]
Natural substrates and products in Homo sapiens: alpha-2,8-linked polysialic acid + H2O -> ? [Hsu 2018]
Source tissue in Homo sapiens: COS-1 cell [Hsu 2018]; HL-60 cell [Hsu 2018]; MDA-MB-361 cell [Hsu 2018]; NCI-H69 cell [Hsu 2018]; small cell lung cancer cell [Hsu 2018]; SW-2 cell [Hsu 2018]
Application in Homo sapiens: medicine (a noncatalytic enzyme is used for detecting small-cell lung cancer circulating tumor cells) [Hsu 2018]
Natural substrates and products in Enterobacteria phage phi92: capsular polysaccharides + H2O -> ? [Schwarzer 2015]
Substrates and products in Enterobacteria phage phi92: the endosialidase is a bifunctional enzyme with high activity against alpha-2,8- and low activity against alpha-2,9-linkages in a polySia chain [Schwarzer 2015]
Crystal structure in Enterobacteria phage phi92: in complex with a dimer of alpha-2,9-linked sialic acid, hanging drop vapor diffusion method, using 6% (w/v) PEG3350, 70 mM CHES buffer, pH 9.5 and 70 mM SrCl2 [Schwarzer 2015]
Cloning in Enterobacteria phage phi92: expressed in Escherichia coli BL21-Gold(DE3) cells [Schwarzer 2015]
Purification in Enterobacteria phage phi92: HiTrap Q HP anion exchange column chromatography and Superdex 200 gel filtration [Schwarzer 2015]
Function in Escherichia coli: physiological function (recombinant capsule depolymerase, endosialidase E, selectively removes polysialic acid from the bacterial surface) [Zelmer 2010]
Cloning in Escherichia coli: expressed in Escherichia coli BL21(DE3) cells [Zelmer 2010]
Purification in Escherichia coli: Ni affinity column chromatography [Zelmer 2010]
Natural substrates and products in Mus musculus: polysialylated neural cell adhesion molecule + H2O -> ? [Li 2016]
Function in Mus musculus: physiological function (the enzyme inhibits the migration and enhances the differentiation of neural progenitor cells. Interruption of neuroblast chain pathway with the enzyme facilitates ectopic migration of subventricular zone-derived neural progenitor cells into the lesioned striatum, and migrated neural progenitor cells can differentiate into neurons and astrocytes) [Li 2016]
Source tissue in Mus musculus: striatum [Li 2016]
Natural substrates and products in bacteriophage PK1A: poly(sialic) acids or oligo(sialic) acids containing alpha-2,8-linked N-acetylneuraminic acid + H2O -> fragments of poly(sialic) acid or oligo(sialic) acids [Pelkonen 1989, Finne 1985]
Substrates and products in bacteriophage PK1A: poly(sialic) acids or oligo(sialic) acids containing alpha-2,8-linked N-acetylneuraminic acid + H2O -> fragments of poly(sialic) acid or oligo(sialic) acids (brain glycoproteins) [Finne 1985]; poly(sialic) acids or oligo(sialic) acids containing alpha-2,8-linked N-acetylneuraminic acid + H2O -> fragments of poly(sialic) acid or oligo(sialic) acids (enzyme requires the simultaneous presence adjacent to the site of cleavage a minimum of 3 sialic acid residues on the distal side and a minimum of 5 sialic acid residues on the proximal side) [Finne 1985]
Natural substrates and products in bacteriophage PK1E: poly(sialic) acids or oligo(sialic) acids containing alpha-2,8-linked N-acetylneuraminic acid + H2O -> fragments of poly(sialic) acid or oligo(sialic) acids [Pelkonen 1989, Gerardy-Schahn 1995]
Subunits in bacteriophage PK1E: x * 74000, SDS-PAGE [Gerardy-Schahn 1995]
Molecular weight in bacteriophage PK1E: 74000 Da (x * 74000, SDS-PAGE) [Gerardy-Schahn 1995]
Substrates and products in Bacteriophage sp.: poly(sialic) acid + H2O -> ? (all sialic acid residues (Sia1-5) are bound by endoNF) [Haselhorst 2006]
Variants in Bacteriophage sp.: R596A (exhibits a more than 95% decreased activity compared to wild-type endoNF, but binds polysialic acid) [Haselhorst 2006]
Function in Zindervirus SP6: physiological function (the enzyme allows bacteriophage SP6 to infect Escherichia coli strain K1) [Gebhart 2017]
Natural substrates and products in bacteriophage phi1.2: poly(sialic) acids or oligo(sialic) acids containing alpha-2,8-linked N-acetylneuraminic acid + H2O -> fragments of poly(sialic) acid or oligo(sialic) acids [Kwiatowski 1982]
Organism in unnamed organism: Phage LSB-1 [Chai 2010]

Enzyme: EC 3.2.1.129: endo-alpha-sialidase.
Protein in Enterobacteria phage K1A: A4UUQ0 [Jakobsson 2007]
Names used in Enterobacteria phage K1A: endo-N-acetylneuraminidase [Jakobsson 2007]; endosialidase [Jakobsson 2007]
Protein in Homo sapiens: studied in [Hsu 2018]
Names used in Homo sapiens: EndoN Trap (noncatalytic endosialidase) [Hsu 2018]; EndoNt (noncatalytic endosialidase) [Hsu 2018]; endosialidase [Hsu 2018]
Protein in Enterobacteria phage phi92: PHI92_gene_143 (I7HXG2) [Schwarzer 2015]
Names used in Enterobacteria phage phi92: endoN92 (catalytic fragment) [Schwarzer 2015]; endosialidase [Schwarzer 2015]
Protein in Escherichia coli: studied in [Zelmer 2010]
Names used in Escherichia coli: endoE [Zelmer 2010]; endosialidase E [Zelmer 2010]
Protein in Mus musculus: studied in [Li 2016]
Names used in Mus musculus: endo-N [Li 2016]; endoneuraminidase-N [Li 2016]
Protein in bacteriophage PK1A: host strain: Escherichia coli K1 (IH3088) [Pelkonen 1989]; studied in [Finne 1985]
Protein in bacteriophage PK1E: host strain: Escherichia coli K1 (IH3088) [Pelkonen 1989]; studied in [Gerardy-Schahn 1995]
Protein in Bacteriophage sp.: studied in [Haselhorst 2006]
Names used in Bacteriophage sp.: endoNF [Haselhorst 2006]; endosialidase NF [Haselhorst 2006]
Protein in Zindervirus SP6: studied in [Gebhart 2017]
Names used in Zindervirus SP6: endosialidase [Gebhart 2017]; gp47 [Gebhart 2017]
Protein in bacteriophage phi1.2: studied in [Kwiatowski 1982]
Names used in unnamed organism: endosialidase Phage LSB-1 [Chai 2010]
Protein in Escherichia coli A192PP: studied in [Zelmer 2010]

References:
[Pelkonen 1989] Pelkonen, S.; Pelkonen, J.; Finne, J. Common cleavage pattern of polysialic acid by bacteriophage endosialidases of different properties and origins (1989), J. Virol., 63, 4409-4416.
[Kwiatowski 1982] Kwiatowski, B.; Boschek, B.; Thiele, H.; Stirm, S. endo-N-Acetylneuraminidase associated with bacteriophage particles (1982), J. Virol., 43, 697-704.
[Finne 1985] Finne, J.; Mไkelไ, P.H. Cleavage of the polysialosyl units of brain glycoproteins by a bacteriophage endosialidase. Involvement of a long oligosaccharide segment in molecular interactions of polysialic acid (1985), J. Biol. Chem., 260, 1265-1270.
[Gerardy-Schahn 1995] Gerardy-Schahn, R.; Bethe, A.; Brennecke, T.; Muhlenhoff, M.; Eckhardt, M.; Ziesing, S.; Lottspeich, F.; Frosch, M. Molecular cloning and functional expression of bacteriophage PK1E-encoded endoneuraminidase Endo NE (1995), Mol. Microbiol., 16, 441-450.
[Jakobsson 2007] Jakobsson, E.; Jokilammi, A.; Aalto, J.; Ollikka, P.; Lehtonen, J.V.; Hirvonen, H.; Finne, J. Identification of amino acid residues at the active site of endosialidase that dissociate the polysialic acid binding and cleaving activities in Escherichia coli K1 bacteriophages (2007), Biochem. J., 405, 465-472.
[Haselhorst 2006] Haselhorst, T.; Stummeyer, K.; Muhlenhoff, M.; Schaper, W.; Gerardy-Schahn, R.; von Itzstein, M. Endosialidase NF appears to bind polySia DP5 in a helical conformation (2006), Chembiochem, 7, 1875-1877.
[Zelmer 2010] Zelmer, A.; Martin, M.J.; Gundogdu, O.; Birchenough, G.; Lever, R.; Wren, B.W.; Luzio, J.P.; Taylor, P.W. Administration of capsule-selective endosialidase E minimizes upregulation of organ gene expression induced by experimental systemic infection with Escherichia coli K1 (2010), Microbiology, 156, 2205-2215.
[Chai 2010] Chai, Y.; Xiong, H.; Ma, X.; Cheng, L.; Huang, G.; Zhang, Z.R. Molecular characterization, structural analysis and determination of host range of a novel bacteriophage LSB-1 (2010), Virol. J., 7, 255.
[Schwarzer 2015] Schwarzer, D.; Browning, C.; Stummeyer, K.; Oberbeck, A.; Muehlenhoff, M.; Gerardy-Schahn, R.; Leiman, P.G. Structure and biochemical characterization of bacteriophage phi92 endosialidase (2015), Virology, 477, 133-143.
[Hsu 2018] Hsu, H.J.; Palka-Hamblin, H.; Bhide, G.P.; Myung, J.H.; Cheong, M.; Colley, K.J.; Hong, S. Noncatalytic endosialidase enables surface capture of small-cell lung cancer cells utilizing strong dendrimer-mediated enzyme-glycoprotein interactions (2018), Anal. Chem., 90, 3670-3675 .
[Li 2016] Li, C.; Zhang, Y.X.; Yang, C.; Hao, F.; Chen, S.S.; Hao, Q.; Lu, T.; Qu, T.Y.; Zhao, L.R.; Duan, W.M. Intraventricular administration of endoneuraminidase-N facilitates ectopic migration of subventricular zone-derived neural progenitor cells into 6-OHDA lesioned striatum of mice (2016), Exp. Neurol., 277, 139-149 .
[Gebhart 2017] Gebhart, D.; Williams, S.R.; Scholl, D. Bacteriophage SP6 encodes a second tailspike protein that recognizes Salmonella enterica serogroups C2 and C3 (2017), Virology, 507, 263-266 .